An enzyme

The enzyme described above: Transferred to 3.6.5.1
EC 3.6.1.46
Class: Hydrolases > Acting on acid anhydrides > In phosphorus-containing anhydrides

[Comment]
- Transferred entry: heterotrimeric G-protein GTPase. Now EC 3.6.5.1, heterotrimeric G-protein GTPase

[History]
- EC 3.6.1.46 created 2000, deleted 2003
